A mathematical model (Homo sapiens)

Compartments: compartment (size 1)

Species
- L: initial 10000; NCIT:C14283
- U: initial 990000
- V: initial 0; NCIT:C14283

Reactions
1. Production of Lysogens: (nothing) => L
   modifiers: U (raises the rate), V (raises the rate)
   rate = compartment * Function_for_production_of_Lysogens(r, L, p, alpha, U, V)
2. Removal of Lysogens: L => (nothing)
   rate = compartment * Fucntion_for_removal_of_Lysogens(delta, L, phi)
   NCIT:C64914
3. Production of uninfected cells: (nothing) => U
   rate = compartment * Function_for_production_of_uninfected_cells(g, U)
4. Removal of uninfected cells: U => (nothing)
   modifier: V (raises the rate)
   rate = compartment * Function_for_removal_of_uninfected_cells(alpha, U, V, phi)
   NCIT:C64914
5. Production of viruses: (nothing) => V
   modifiers: U (raises the rate), L (raises the rate)
   rate = compartment * Function_for_production_of_viruses(p, b, alpha, U, V, L, delta)
6. Removal of viruses: V => (nothing)
   modifier: L (raises the rate)
   rate = compartment * Function_for_removal_of_viruses(gamma, V, alpha, L)
   NCIT:C64914

Rules and equations
- K = L + U
- phi = ((r - delta) * L + g * U - alpha * U * V * (1 - p)) / K

Functions
- Function_for_production_of_Lysogens(r, L, p, alpha, U, V) = r * L + p * alpha * U * V
- Fucntion_for_removal_of_Lysogens(delta, L, phi) = delta * L + phi * L
- Function_for_production_of_uninfected_cells(g, U) = g * U
- Function_for_removal_of_uninfected_cells(alpha, U, V, phi) = alpha * U * V + phi * U
- Function_for_production_of_viruses(p, b, alpha, U, V, L, delta) = (1 - p) * b * alpha * U * V + b * delta * L
- Function_for_removal_of_viruses(gamma, V, alpha, L) = gamma * V + alpha * V * L

Parameters
r = 0.99; delta = 0.0001; p = 0.3; alpha = 1e-07; g = 1; b = 150; gamma = 0.001

This is Cortes2019 - Optimality of the spontaneous prophage induction rate. (BioModels BIOMD0000000884).

Organism: Homo sapiens
Publication: PMID 31525321
Annotated as: NCIT:C61367

Optimality of the spontaneous prophage induction rate. Cortes MG1, Krog J2, Balázsi G3.
Abstract
Lysogens are bacterial cells that have survived after genomically incorporating the DNA of temperate bacteriophages infecting them. If an infection results in lysogeny, the lysogen continues to grow and divide normally, seemingly unaffected by the integrated viral genome known as a prophage. However, the prophage can still have an impact on the host's phenotype and overall fitness in certain environments. Additionally, the prophage within the lysogen can activate the lytic pathway via spontaneous prophage induction (SPI), killing the lysogen and releasing new progeny phages. These new phages can then lyse or lysogenize other susceptible nonlysogens, thereby impacting the competition between lysogens and nonlysogens. In a scenario with differing growth rates, it is not clear whether SPI would be beneficial or detrimental to the lysogens since it kills the host cell but also attacks nonlysogenic competitors, either lysing or lysogenizing them. Here we study the evolutionary dynamics of a mixture of lysogens and nonlysogens and derive general conditions on SPI rates for lysogens to displace nonlysogens. We show that there exists an optimal SPI rate for bacteriophage λ and explain why it is so low. We also investigate the impact of stochasticity and conclude that even at low cell numbers SPI can still provide an advantage to the lysogens. These results corroborate recent experimental studies showing that lower SPI rates are advantageous for phage-phage competition, and establish theoretical bounds on the SPI rate in terms of ecological and environmental variables associated with lysogens having a competitive advantage over their nonlysogenic counterparts.
Copyright © 2019 The Author(s). Published by Elsevier Ltd.. All rights reserved.